PCDHGC5: pathway-derived functional interactions
Reactome functional interaction network. Organism: Homo sapiens.

- PCDHGC5 is acted on by [catalysis, same complex, shared input] CTNNB1.
- PCDHGC5 is functionally linked, without direction, to [same complex, shared input] ACTA1, ACTA2, ACTB, ACTBL2, ACTC1, ACTG1, ACTG2, CTNNA2.
- PCDHGC5 is functionally linked, without direction, to [same complex] CTNNA1, CTNNA3, CTNNAL1.
- PCDHGC5 is functionally linked, without direction, to [shared input] CDH1, CDH10, CDH11, CDH12, CDH13, CDH15, CDH16, CDH17, CDH18, CDH19, CDH20, CDH22, CDH23, CDH24, CDH3, CDH4, CDH5, CDH6, CDH7, CDH8, CDH9, CDHR1, CDHR2, CELSR1, CELSR2, CELSR3, DCHS1, FAT1, FAT2, PCDH1, PCDH10, PCDH11X, PCDH11Y, PCDH12, PCDH15, PCDH20, PCDH7, PCDH8, PCDH9, PCDHA1, PCDHA10, PCDHA11, PCDHA12, PCDHA13, PCDHA2, PCDHA3, PCDHA4, PCDHA5, PCDHA6, PCDHA7, PCDHA8, PCDHA9, PCDHAC1, PCDHAC2, PCDHB1, PCDHB10, PCDHB11, PCDHB12, PCDHB13, PCDHB14, PCDHB15, PCDHB16, PCDHB2, PCDHB3, PCDHB4, PCDHB5, PCDHB6, PCDHB7, PCDHB8, PCDHGA1, PCDHGA10, PCDHGA11, PCDHGA12, PCDHGA2, PCDHGA3, PCDHGA5, PCDHGA6, PCDHGA7, PCDHGA8, PCDHGB1, PCDHGB2, PCDHGB4, PCDHGB6, PCDHGB7, PCDHGC3, PCDHGC4.